# protein S100-A2
KEGG ortholog K23759
Symbol: S100A2

[Pathways]
- Cornified envelope formation (map04382)

[Genes in model organisms]
- Homo sapiens (human): S100A2
- Mus musculus (house mouse): S100a2

[Cross-references]
- TC: 8.A.81.1

[References]
- Lee SW et al. Down-regulation of a member of the S100 gene family in mammary carcinoma cells and reexpression by azadeoxycytidine treatment. Proc Natl Acad Sci U S A 89:2504-8 (1992) PMID:1372446
